EC 2.3.1.52: 2-acylglycerol-3-phosphate O-acyltransferase (BRENDA)
Synonyms: 2-acylglycerophosphate acyltransferase, acyl-CoA:2-monoacyl-sn-glycerol 3-phosphate acyltransferase, acyltransferase, 2-acylglycerol phosphate
KEGG pathways: Biosynthesis of secondary metabolites; Glycerophospholipid metabolism

Frentzen, M. Comparison of certain properties of membrane bound and solubilized acetyltransferase activities of plant microsomes (1990), Plant Sci., 69, 39-48.
Organisms: Pisum sativum, Spinacia oleracea
Protein: pea, cv. Kleine Rheinlaenderin [Pisum sativum]; spinach, cv. Subito [Spinacia oleracea]
Substrates and products: oleoyl-CoA + 2-acyl-sn-glycerol 3-phosphate -> CoA + 1-oleoyl-2-acyl-sn-glycerol 3-phosphate [Spinacia oleracea]; palmitoyl-CoA + 2-acyl-sn-glycerol 3-phosphate -> CoA + 1-palmitoyl-2-acyl-sn-glycerol 3-phosphate [Spinacia oleracea]
Localisation: microsome [Spinacia oleracea, Pisum sativum]
Source tissue: leaf [Spinacia oleracea]; seedling (etiolated) [Pisum sativum]

Okuyama, H.; Yamada, K.; Kameyama, Y.; Ikezawa, H.; Fukushima, H.; Nozawa, Y. Studies on lipid metabolism in Tetrahymena pyriformis: properties of acyltransferase systems (1977), Arch. Biochem. Biophys., 178, 319-326.
Organisms: Tetrahymena pyriformis, Tetrahymena pyriformis WH-14
Protein: WH-14 [Tetrahymena pyriformis, Tetrahymena pyriformis WH-14]
Natural substrates and products: acyl-CoA + 2-acyl-sn-glycerol 3-phosphate -> CoA + 1,2-diacyl-sn-glycerol 3-phosphate (initial step in glycerophospholipid synthesis) [Tetrahymena pyriformis]
Substrates and products: oleoyl-CoA + 2-acyl-sn-glycerol 3-phosphate -> CoA + 1-oleoyl-2-acyl-sn-glycerol 3-phosphate (poor) [Tetrahymena pyriformis]; palmitoyl-CoA + 2-acyl-sn-glycerol 3-phosphate -> CoA + 1-palmitoyl-2-acyl-sn-glycerol 3-phosphate [Tetrahymena pyriformis]
Specific activity: 0.0065 µmol/min/mg [Tetrahymena pyriformis]
Localisation: microsome [Tetrahymena pyriformis]; pellicle (to a lesser extent) [Tetrahymena pyriformis]
Temperature optimum: 25 °C (assay at) [Tetrahymena pyriformis]

Yamada, K.; Okuyama, H.; Endo, Y.; Ikezawa, H. Acyltransferase systems involved in phospholipid metabolism in Saccharomyces cerevisiae (1977), Arch. Biochem. Biophys., 183, 281-289.
Organisms: Saccharomyces cerevisiae, Saccharomyces cerevisiae OC-2
Protein: OC-2 [Saccharomyces cerevisiae, Saccharomyces cerevisiae OC-2]
Substrates and products: oleoyl-CoA + 2-acyl-sn-glycerol 3-phosphate -> CoA + 1-oleoyl-2-acyl-sn-glycerol 3-phosphate [Saccharomyces cerevisiae]; palmitoyl-CoA + 2-acyl-sn-glycerol 3-phosphate -> CoA + 1-palmitoyl-2-acyl-sn-glycerol 3-phosphate [Saccharomyces cerevisiae]
Localisation: membrane [Saccharomyces cerevisiae]
Temperature optimum: 25 °C (assay at) [Saccharomyces cerevisiae]
Storage: -70°C, membrane preparation, at least 2 months [Saccharomyces cerevisiae]

Yamashita, S.; Hosaka, K.; Numa, S. Acyl-donor specificities of partially purified 1-acylglycerophosphate acyltransferase, 2-acylglycerophosphate acyltransferase and 1-acylglycerophosphorylcholine acyltransferase from rat-liver microsomes (1973), Eur. J. Biochem., 38, 25-31.
Organisms: Rattus norvegicus
Substrates and products: arachidonoyl-CoA + 2-acyl-sn-glycerol 3-phosphate -> CoA + 1-arachidonoyl-2-acyl-sn-glycerol 3-phosphate (poor acyl donor); lauroyl-CoA + 2-acyl-sn-glycerol 3-phosphate -> CoA + 1-lauroyl-2-acyl-sn-glycerol 3-phosphate (poor acyl donor); linoleoyl-CoA + 2-acyl-sn-glycerol 3-phosphate -> CoA + 1-linoleoyl-2-acyl-sn-glycerol 3-phosphate (poor acyl donor); myristoyl-CoA + 2-acyl-sn-glycerol 3-phosphate -> CoA + 1-myristoyl-2-acyl-sn-glycerol 3-phosphate (poor acyl donor); oleoyl-CoA + 2-acyl-sn-glycerol 3-phosphate -> CoA + 1-oleoyl-2-acyl-sn-glycerol 3-phosphate (poor); palmitoleoyl-CoA + 2-acyl-sn-glycerol 3-phosphate -> CoA + 1-palmitoleoyl-2-acyl-sn-glycerol 3-phosphate (poor acyl donor); palmitoyl-CoA + 2-acyl-sn-glycerol 3-phosphate -> CoA + 1-palmitoyl-2-acyl-sn-glycerol 3-phosphate (preferred substrate); palmitoyl-CoA + 2-acyl-sn-glycerol 3-phosphate -> CoA + 1-palmitoyl-2-acyl-sn-glycerol 3-phosphate (predominant selectivity for saturated acyl-CoA thioesters); stearoyl-CoA + 2-acyl-sn-glycerol 3-phosphate -> CoA + 1-stearoyl-2-acyl-sn-glycerol 3-phosphate (most effective acyl donor)
Specific activity: 0.073 µmol/min/mg (partially purified)
Localisation: microsome
Source tissue: liver
Temperature optimum: 37 °C (assay at)
Purification: partial, solubilized with Triton X-100

Cooper, S.M.; Grigor, M.R. Fatty acid specificities of microsomal acyltransferases esterifying positions-1 and -2 of acylglycerols in mammary glands from lactating rats (1980), Biochem. J., 187, 289-295.
Organisms: Mus musculus, Mus musculus C57BL, Rattus norvegicus
Protein: C57BL strain [Mus musculus, Mus musculus C57BL]; Wistar strain, pregnant female [Rattus norvegicus]
Substrates and products: oleoyl-CoA + 2-acyl-sn-glycerol 3-phosphate -> CoA + 1-oleoyl-2-acyl-sn-glycerol 3-phosphate [Rattus norvegicus]; oleoyl-CoA + 2-acyl-sn-glycerol 3-phosphate -> CoA + 1-oleoyl-2-acyl-sn-glycerol 3-phosphate (preferred substrate) [Mus musculus, Mus musculus C57BL]; palmitoyl-CoA + 2-acyl-sn-glycerol 3-phosphate -> CoA + 1-palmitoyl-2-acyl-sn-glycerol 3-phosphate [Mus musculus, Mus musculus C57BL]; palmitoyl-CoA + 2-acyl-sn-glycerol 3-phosphate -> CoA + 1-palmitoyl-2-acyl-sn-glycerol 3-phosphate (preferred substrate) [Rattus norvegicus]
Localisation: microsome [Mus musculus, Rattus norvegicus]
Source tissue: mammary gland (lactating) [Rattus norvegicus]
Temperature optimum: 37 °C (assay at) [Mus musculus, Rattus norvegicus]